tyrphostin AG825
organism not stated, Comparative Toxicogenomics Database, MeSH C098214

Tyrphostin AG825 results in decreased activity of protein:
- ERBB2 (PMID 15254267)

Effects on cell and tissue processes:
- tyrphostin AG825 affects negative regulation of epidermal growth factor-activated receptor activity (PMID 24262764)
